Signaling pathways underlying the potential involvement of latrophilins in growth cone and actin structures formation
Latrophilins: A Neuro-Centric View of an Evolutionary Conserved Adhesion G Protein-Coupled Receptor Subfamily. Ana L. Moreno-Salinas, et al. Front Neurosci. 2019;13:700. PMC6629964, FIGURE 2

Signaling pathways underlying the potential involvement of latrophilins in growth cone and actin structures formation. Representation of growth cone structures and associated signaling. (A) Lamellipodia Formation: GPCR activation leads to their coupling with G proteins provoking subunits dissociation. Activation of the Rac pathway by Gβγ subunits results in the recruitment of WAVE and ARP2/3 complexes at the front of migration and generates actin polymerization (; ). The reported interaction between Lphn1 and SHANK could presumptively couple the aGPCR to the actin cytoskeleton (). (B) Filipodia Formation: Activation of G proteins by GPCR stimulation at the migration front leads to dissociation of α subunits from βγ subunits, which will in turn activate small GTPase Cdc42 recruiting n-WASP and ARP2/3 complexes and provoking actin polymerization (). (C) Axonic Cone Formation: Proteolytically cleaved teneurin-2 activates latrophilin leading to Gαq protein induction of PLC followed by an increase in Ca2+ release from the endoplasmic reticulum through IP3 receptors (). Alternatively, cAMP levels can be modulated by activation of Gαi or Gαs proteins (yellow) (; ). In parallel, G protein activation can also lead to the stimulation RhoA/ROCK pathway supporting filopodial formation through actin stabilization (green) ().
